Curated chemical-gene interactions, Comparative Toxicogenomics Database
Organism: organism not stated

The compound affects the expression of:
- PLAUR, SERPINE1 (PMID 21788198)

The compound results in decreased expression of:
- CCL2 (PMID 21788198)

Compound: pyrachlostrobin (MeSH C513428)
